A drug

[Properties]
  Formula: C13H15BrN4O2
  Exact mass: 338.0378
  Mol weight: 339.19

[Efficacy]
  Antibacterial, Folic acid biosynthesis inhibitor

[Targets]
  dihydrofolate reductase

[Pathways of the targets]
  One carbon pool by folate (ko00670)
  Folate biosynthesis (ko00790)

[Class]
  Antibacterial
  DG01581  Trimethoprim antibacterial

This drug is Brodimoprim (INN).
KEGG drug D07238

[Classification]
  Anatomical Therapeutic Chemical (ATC) classification > J ANTIINFECTIVES FOR SYSTEMIC USE > J01 ANTIBACTERIALS FOR SYSTEMIC USE > J01E SULFONAMIDES AND TRIMETHOPRIM > J01EA Trimethoprim and derivatives > J01EA02 Brodimoprim
  Drug groups > Antibacterial > DG01581  Trimethoprim antibacterial
  Antimicrobials > Antibacterials > Folic acid biosynthesis inhibitor > Trimethoprim

[Comment]
  ATC code: J01EA02

[Cross-references]
  CAS: 56518-41-3
  PubChem: 51091576
  LigandBox: D07238
  NIKKAJI: J12.610A
